# Activin receptor type-1C (gene ACVR1C, UniProt Q8NER5, HMDBP08703, locus 2q24.1); also called ACTR-IC, ALK-7, Activin receptor type IC, Activin receptor-like kinase 7

Organism: Homo sapiens
EC: 2.7.11.30
Location: Membrane; Single-pass type I membrane protein
General function: Involved in transmembrane receptor protein serine/threonine kinase activity
Specific function: Serine/threonine protein kinase which forms a receptor complex on ligand binding. The receptor complex consisting of 2 type II and 2 type I transmembrane serine/threonine kinases. Type II receptors phosphorylate and activate type I receptors which autophosphorylate, then bind and activate SMAD transcriptional regulators, SMAD2 and SMAD3. Receptor for activin AB, activin B and NODAL. Plays a role in cell differentiation, growth arrest and apoptosis
Domains: Pkinase (PF00069), Activin_recp (PF01064), TGF_beta_GS (PF08515)

## Associated metabolites
Magnesium; Manganese; Adenosine triphosphate; ADP

## Gene Ontology
Component: cell part; membrane
Function: catalytic activity; transforming growth factor beta receptor activity; transmembrane receptor protein serine/threonine kinase activity; receptor signaling protein serine/threonine kinase activity; protein serine/threonine kinase activity; protein kinase activity; adenyl nucleotide binding; binding; transferase activity; transferase activity, transferring phosphorus-containing groups; kinase activity; nucleoside binding; purine nucleoside binding; adenyl ribonucleotide binding; atp binding
Process: cellular metabolic process; protein amino acid phosphorylation; phosphorus metabolic process; phosphate metabolic process; phosphorylation; metabolic process

## References
PMID 15815621, PMID 15489334, PMID 17344846, PMID 12063393, PMID 12606401, PMID 15531507